SST2 (SGD:S000004444)
GO-CAM causal activity model. Organism: Saccharomyces cerevisiae S288C.

Annotated activities:
- SST2 has GTPase activator activity [direct assay: PMID 9537998]
- SST2 acts in signal transduction [mutant phenotype: PMID 9537998]
- SST2 acts in cellular response to pheromone (part of conjugation with cellular fusion) [mutant phenotype: PMID 2830483]
Other statements:
- SST2 (located in plasma membrane) [direct assay: PMID 8756677]